Organism: Homo sapiens
Source: CORUM
Cell line: human LNCaP cells
Purification: mass spectrometry studies of complexes; western blot
Reference: PMID 26643866

Subunits (2):
- HDAC6 (histone deacetylase 6): Histone deacetylase 6
- MYH10 (myosin heavy chain 10): Myosin-10

Complex: HDAC6-MYH10 complex
Histone deacetylase 6 is a multifunctional lysine deacetylase that emerged as a central facilitator of response to stress and may play an important role in cancer cell proliferation. HDAC6-interacting proteins in LNCaP metastatic prostate cancer cells were found to be involved in several cellular processes, including autophagy like the autophagy mediator myosin-10 isoform 1 (PMID: 26643866). P35580-1 = splice variant/isoform 1 of myosin-10
Functions: histone deacetylase activity; regulation of autophagy; histone deacetylase binding
Drugs: The histone deacetylase 6-inhibitor tubacin has been shown to slow the growth of metastatic prostate cancer cells and sensitize cancer cells to chemotherapeutic agents (PMID: 26643866).
